Acetyl-CoA biosynthesis in Rickettsia typhi (strain ATCC VR-144 / Wilmington)

Class: Metabolic intermediate biosynthesis

Sub-pathway: acetyl-CoA from acetate
Step 1 of 2: Acetate kinase, gene ackA (RT0026), UniProt Q68XX8, EC 2.7.2.1
  acetate + ATP = acetyl phosphate + ADP [RHEA:11352]
  Cofactors: Mg(2+), Mn(2+)
  Location: Cytoplasm
  Evidence for the pathway: by sequence model
Step 2 of 2: Phosphate acetyltransferase, gene pta (RT0027), UniProt Q68XX7, EC 2.3.1.8
  acetyl-CoA + phosphate = acetyl phosphate + CoA [RHEA:19521]
  Location: Cytoplasm
